Organism: Homo sapiens
Source: UniProt family, family

Members (6):
CNGA1, CNGA2, CNGA3, CNGA4, CNGB1, CNGB3

Category: Cyclic nucleotide-gated cation channel (TC 1.A.1.5)